# nuclear ubiquitous casein and cyclin-dependent kinase substrate 1
KEGG ortholog K28888
Symbol: NUCKS1

Genes in model organisms
Homo sapiens (human): NUCKS1
Rattus norvegicus (rat): 120093168, Nucks1
